A compound

Properties
* Formula: C24H40O3
* Exact mass: 376.2977
* Mol weight: 376.57

Reactions
* this compound + NAD+ <=> 3-Oxo-5beta-cholanate + NADH + H+ (R11144, EC 1.1.1.391)
* this compound + NADP+ <=> 3-Oxo-5beta-cholanate + NADPH + H+ (R11146, EC 1.1.1.393)

Pathways
* Secondary bile acid biosynthesis (map00121)

Classification
* Lipids > ST  Sterol lipids > ST04 Bile acids and derivatives > ST0401 C24 bile acids, alcohols, and derivatives

Name of this compound: Isolithocholate
KEGG compound C17658
Also called: Isolithocholic acid; beta-Lithocholic acid; beta-Lithocholanic acid; 3-Epilithocholic acid; 3beta-Hydroxy-5beta-cholan-24-oic acid; 3beta-Hydroxy-5beta-cholan-24-oic acid

Cross-references
* CAS: 1534-35-6
* PubChem: 96024001
* LIPIDMAPS: LMST04010004
* NIKKAJI: J363.671B
